MNXR134666: pyridoxal-dependent decarboxylase family protein

Reaction: sphing-4-enine 1-phosphate (MNXM1104091) = phosphoethanolamine (MNXM187) + hexadecanal (MNXM528)
Not balanced or not checked.
Compounds:
- sphing-4-enine 1-phosphate (MNXM1104091; chebi:60119), C18H37NO5P, charge -1, SMILES CCCCCCCCCCCCC/C=C/[C@@H](O)[C@@H]([NH3+])COP(=O)([O-])[O-]
- phosphoethanolamine (MNXM187; chebi:58190), C2H7NO4P, charge -1, SMILES [NH3+]CCOP(=O)([O-])[O-]
- hexadecanal (MNXM528; chebi:17600), C16H32O, charge 0, SMILES CCCCCCCCCCCCCCCC=O
EC numbers: 4.1.2.27 (sphinganine-1-phosphate aldolase)

The same reaction in each source database:
- ModelSEED rxn04374 (pyridoxal-dependent decarboxylase family protein; R_R06516_c; sphinganine-1-phosphate palmitaldehyde-lyase): 2 H+ + Sphingosine 1-phosphate = Phosphoethanolamine + Hexadecanal
